Tetrachloro-cis,cis-muconate (cpd19507) in ModelSEED biochemistry

formula C6Cl4O4, charge -2, mass 278.0; SMILES O=C([O-])/C(Cl)=C(Cl)\C(Cl)=C(\Cl)C(=O)[O-]; InChIKey OPEJMVTXTHBTBS-CCAGOZQPSA-L

KEGG C18241

Formed in:
- O2 + Tetrachlorocatechol => H+ + Tetrachloro-cis,cis-muconate (rxn15996, EC 1.13.11.1)
- Cl- + 2,3,5-Trichlorodienelactone => Tetrachloro-cis,cis-muconate (rxn15997, EC 5.5.1.7)